The SDSA (synthesis-dependent strand annealing) and DSB repair sub-pathways
A fine-scale dissection of the DNA double-strand break repair machinery and its implications for breast cancer therapy. Chao Liu, et al. Nucleic Acids Res. 2014 Jun 1;42(10):6106-6127. PMC4041457, F4

The SDSA (synthesis-dependent strand annealing) and DSB repair sub-pathways. D loop formation and DNA repair synthesis can follow two different routes namely SDSA and DSBR to complete homologous recombination. In SDSA invading strand is displaced from D-loop and annealed with complementary strand associated with second end of the DSB. SDSA is preferred over DSBR during mitosis, and mainly results in a non-crossover product. In the DSBR pathway, the other end of the DSB is captured and double Holliday Junctions (dHJs) intermediate is formed which is then resolved to produce cross-over (mainly during meiosis) or non-crossover products.

Possible Homo sapiens genes, matched automatically to the figure's text: BLM, GEN1, RMI1, RTEL1, MUS81, SLX4, EME1
